Organism: Homo sapiens

Regulation collected from pathway and interaction resources:
- AR (Androgen receptor) regulates transcription of [this gene product] [HTRIdb; PMID 20610535]
- Binding partners, no direction known: CMTM5 [HINT, HuRI; PMID 33961781]

Intercellular roles and location: intracellular, transmembrane

Target: TLCD4
Identifier: Q96MV1
Protein name: TLC domain-containing protein 4